# Colchicine
KEGG compound C07592

[Properties]
- Formula: C22H25NO6
- Exact mass: 399.1682
- Mol weight: 399.44

[Reactions]
- Deacetylcolchicine + Acetyl-CoA <=> Colchicine + CoA (R08453, EC 2.3.1.-)

[Pathways]
- Isoquinoline alkaloid biosynthesis (map00950)
- Biosynthesis of alkaloids derived from shikimate pathway (map01063)
- Biosynthesis of secondary metabolites (map01110)

[Classification]
- Phytochemical compounds > Alkaloids > Alkaloids derived from tyrosine > Isoquinoline alkaloids
- Natural toxins > Phytotoxins > Alkaloids > Isoquinoline alkaloids

[Comment]
- Same as: D00570

[Cross-references]
- CAS: 64-86-8
- PubChem: 9794
- ChEBI: 27882
- KNApSAcK: C00002327
- PDB-CCD: LOC[PDBj]
- J-GLOBAL: J9.267C
